FOXS1 (Homo sapiens): relations recorded in Comparative Toxicogenomics Database
This database curates links between chemicals and genes. Its gene-to-gene pairs are inferred by rule, often only because both genes are linked to the same chemical, so the cited papers may not show a direct effect.

FOXS1 has its expression controlled by TGFB1 [PMID 30165855].
FOXS1 is affected by 17beta-estradiol [PMID 30165855]; N-methyl-4-phenylpyridinium [PMID 24810058]; Resveratrol [PMID 23557933]; aflatoxin B1 [PMID 27153756]; benzo[a]pyrene [PMID 27901495]; cisplatin [PMID 27392435]; dioxygen [PMID 26516004]; doxorubicin [PMID 29803840]; gold molecular entity [PMID 34973136]; valproic acid [PMID 29154799].